A compound

## Properties
Formula: C15H18O3
Exact mass: 246.1256
Mol weight: 246.30

## Classification
Lipids > PR  Prenol lipids > PR01 Isoprenoids > PR0103 C15 isoprenoids (sesquiterpenes) > PR010319 Eudesmane sesquiterpenoids
Phytochemical compounds > Terpenoids > Sesquiterpenoids (C15) > Eudesmanes

This compound is beta-Santonin.
KEGG compound C09545

## Cross-references
CAS: 481-07-2
PubChem: 11736
ChEBI: 28356
LIPIDMAPS: LMPR0103190004
KNApSAcK: C00003365
J-GLOBAL: J12.330G
